3,15-diacetyl-nivalenol (cpd33795) in ModelSEED biochemistry

formula C19H24O9, charge 0, mass 396.393; SMILES CC(=O)OC[C@]12[C@H](O)C(=O)C(C)=C[C@H]1O[C@@H]1[C@H](OC(C)=O)[C@@H](O)[C@@]2(C)C12CO2; InChIKey VHWIMVHIFRZAOL-KAECGEELSA-N

Synonyms: 3,15-diacetylnivalenol; diacetylnivalenol

MetaCyc CPD-18422

Formed in:
- O2 + Reduced flavin + 3,15-acetyl-deoxynivalenol <=> H2O + H+ + Flavin + 3,15-diacetyl-nivalenol (rxn43651)
Consumed in:
- Acetyl-CoA + 3,15-diacetyl-nivalenol <=> CoA + 3,4,15-triacetyl-nivalenol (rxn42845)